Organism: Chlamydia trachomatis serovar D (strain ATCC VR-885 / DSM 19411 / UW-3/Cx)

Sub-pathway: glycine from L-serine
Step 1 of 1: Serine hydroxymethyltransferase, gene glyA (CT_432), UniProt O84439, EC 2.1.2.1
  (6R)-5,10-methylene-5,6,7,8-tetrahydrofolate + glycine + H2O = (6S)-5,6,7,8-tetrahydrofolate + L-serine [RHEA:15481]
  Cofactors: pyridoxal 5'-phosphate
  Location: Cytoplasm
  Function: Catalyzes the reversible interconversion of serine and glycine with tetrahydrofolate (THF) serving as the one-carbon carrier. This reaction serves as the major source of one-carbon groups required for the biosynthesis of purines, thymidylate, methionine, and other important biomolecules. Also exhibits THF-independent aldolase activity toward beta-hydroxyamino acids, producing glycine and aldehydes, via a retro-aldol mechanism.
  Evidence for the pathway: by sequence model

Pathway: glycine biosynthesis (amino-acid biosynthesis) in Chlamydia trachomatis serovar D (strain ATCC VR-885 / DSM 19411 / UW-3/Cx).
